MNXR167616: reaction in the MetaNetX namespace

Reaction: (17Z,20Z,23Z,26Z)-dotriacontatetraenoyl-CoA (MNXM145947) + NADP(+) (MNXM5) = (2E,17Z,20Z,23Z,26Z)-dotriacontapentaenoyl-CoA (MNXM145977) + H(+) (MNXM1) + NADPH (MNXM738702)
Mass and charge balanced.

The same reaction in each source database:
- Rhea 39391: (2E,17Z,20Z,23Z,26Z)-dotriacontapentaenoyl-CoA + NADPH + H(+) = (17Z,20Z,23Z,26Z)-dotriacontatetraenoyl-CoA + NADP(+)
